Nck1: innate immunity interactions
Curated in InnateDB. Organism: Mus musculus.

- Complex of 3 interactors (physical association). anti bait coimmunoprecipitation, B cell, B-lymphoma cell line, PMID 15668918
- Lcp2 interacts with Nck1 (physical association). anti bait coimmunoprecipitation, B cell, B-lymphoma cell line, PMID 15668918
- Nck1 physically interacts with Socs3 (physical interaction). coimmunoprecipitation, fibroblast, embryonic fibroblast cell line, PMID 15173187
- PAK1 physically interacts with Nck1 (physical interaction). anti tag coimmunoprecipitation, fibroblast, PMID 9395435
- Was interacts with Nck1 (physical association). two hybrid, PMID 15102471; anti bait coimmunoprecipitation, macrophage, ascites, PMID 11739662